Regulon: GalR regulon
Species: Bifidobacterium animalis subsp. lactis AD011
Database: RegPrecise 3
Biological process: Galactose utilization
Regulator family: DeoR
Regulator locus tag: BLA_0557
Regulog: GalR - Bifidobacteriaceae
Regulator type: Transcription factor
Size: 4 genes in 2 operons
Method: comparative genomics reconstruction; positions are relative to the first gene's start codon

Regulated operons:
Operon galE1
  Site: GTGTTCG-(3)-GTGTTCG at -106 (score 6.9)
  galE1 (BLA_0437): UDP-glucose 4-epimerase (EC 5.1.3.2)
Operon galR-galT1-galK
  Sites: ATATGCG-(3)-TTGTTCG at -72 (score 6.7); ATGTGCG-(3)-ATGTTCG at 0 (score 7.7)
  galR (BLA_0557): Transcriptional regulator of galactose metabolism, DeoR family
  galT1 (BLA_0556): Galactose-1-phosphate uridylyltransferase (EC 2.7.7.10)
  galK (BLA_0555): Galactokinase (EC 2.7.1.6)
